Organism: Saccharomyces cerevisiae S288C
Source: Saccharomyces Genome Database

Activated targets (6):
- ATG8 (YBL078C), ubiquitin-like protein ATG8
- PHO5 (YBR093C), acid phosphatase PHO5
- ATG1 (YGL180W), serine/threonine protein kinase ATG1
- PHO81 (YGR233C), Pho81p
- VPS36 (YLR417W), ESCRT-II subunit protein VPS36
- PHO84 (YML123C), phosphate transporter PHO84

Repressed targets (4):
- ARN1 (YHL040C), siderophore transporter
- ATG32 (YIL146C), mitophagy protein ATG32
- FIT2 (YOR382W), Fit2p
- ATG11 (YPR049C), autophagy protein ATG11

Regulator: CTR9
Regulator gene: YOL145C, Ctr9p
